Tug1: innate immunity interactions
Curated in InnateDB. Organism: Mus musculus.

- Complex of 291 interactors (physical association; G3bp1 rna, Mug1 rna, Sepsecs rna, Kif24 rna, Rtn3 rna, Tmem210 rna, Bpifb5 rna, Bcas1 rna, Mamld1 rna, 4933411K16Rik rna, Mfge8 rna, Tead3 rna, Cope rna, P4htm rna, Dnttip1 rna, Rab11fip2 rna, Dnajc10 rna, Src rna, Fbxo28 rna, Fstl4 rna, Mrpl15 rna, Zc3h10 rna, Mob3b rna, Mt4 rna, Bdkrb1 rna, Hmox1 rna, 6030452D12Rik rna, Ubr3 rna, Ikbke rna, Ctnna1 rna, Dcaf7 rna, Kndc1 rna, Camk1g rna, Dcaf5 rna, Hira rna, Ranbp2 rna, Kpnb1 rna, Mink1 rna, BC025446 rna, 1700019G17Rik rna, Ddx17 rna, Taar9 rna, Pgf rna, Mapk8ip2 rna, Rps2 rna, Slc25a4 rna, Chid1 rna, Slc25a1 rna, Pycrl rna, Tmprss3 rna, Gm6460 rna, Draxin rna, Tnxb rna, Fus rna, Rangap1 rna, Stk17b rna, Gtpbp6 rna, Fgfr4 rna, Miox rna, 2310061C15Rik rna, Tnrc6c rna, Nlrc5 rna, Epn1 rna, Dlst rna, Neu1 rna, Asb13 rna, Rere rna, Luc7l2 rna, Srsf1 rna, Ccnc rna, Ebf4 rna, Chd4 rna, Mknk2 rna, Hadh rna, Scarf2 rna, 2310036O22Rik rna, Acsf2 rna, Cxcr4 rna, Ddi2 rna, Mtch2 rna, Zfp692 rna, Ifngr2 rna, March6 rna, Rundc3a rna, Snhg3 rna, Kpna2 rna, Sox15 rna, BC005537 rna, Hdac10 rna, Pcsk7 rna, Npm3 rna, Pfkl rna, Gabarap rna, Serpina10 rna, Ddx51 rna, Sdk2 rna, Csnk1g2 rna, Pi4ka rna, Rnf115 rna, Sumo3 rna, Gnpat rna, Masp2 rna, Tbrg4 rna, Vamp2 rna, Sdf2l1 rna, Alg9 rna, Cth rna, Parvg rna, Tssk5 rna, Sh3rf1 rna, Zranb2 rna, Sec24c rna, Recql5 rna, Psmd6 rna, Parl rna, Rsl24d1 rna, Rnf5 rna, Mdn1 rna, Rab4b rna, Rexo1 rna, Thumpd3 rna, Atp13a2 rna, Pou2af1 rna, Timm23 rna, Chd3 rna, Tmbim6 rna, Ifrd2 rna, Srsf5 rna, Gnas rna, Smg5 rna, Hnrnpab rna, Mal rna, Pex19 rna, Srpr rna, Rnf4 rna, Olfr1163 rna, Traf2 rna, Bap1 rna, Aspa rna, Shisa5 rna, Acaca rna, Ddx50 rna, Olfr684 rna, Rbx1 rna, Coq6 rna, Dtnb rna, Eif4g1 rna, Morc2a rna, Opn5 rna, Anapc2 rna, Lrrc33 rna, Rabggtb rna, Pdia6 rna, Tcf3 rna, Glt8d1 rna, Wdr61 rna, Inhbb rna, Adnp2 rna, Ilf3 rna, Ubp1 rna, Ranbp3 rna, R3hdm1 rna, Mcm7 rna, Xrn2 rna, Hiat1 rna, Mcm4 rna, Pa2g4 rna, P2rx4 rna, Dand5 rna, Slc29a1 rna, Elovl1 rna, Ccna2 rna, Rbm38 rna, Dtymk rna, Appbp2 rna, ORF61 rna, Mef2d rna, Mkrn1 rna, Tkt rna, Ddx49 rna, Dgkz rna, Amy1 rna, Nat10 rna, Ankzf1 rna, Cabin1 rna, Ptp4a2 rna, Lactb2 rna, Pml rna, Imp3 rna, Polr2d rna, Bst2 rna, Emd rna, 2010204K13Rik rna, D4Wsu53e rna, Lrrc71 rna, Rcl1 rna, Arhgap23 rna, Ahcy rna, Bhlhe40 rna, Cyb5r1 rna, Bag3 rna, Ivns1abp rna, Lphn1 rna, Ak2 rna, Spcs3 rna, Tug1 rna, Nedd8 rna, B4galt1 rna, Pitpnm2 rna, 2410001C21Rik rna, Actc1 rna, Rasal1 rna, Rnf123 rna, TDPOZ1 rna, 1300001I01Rik rna, Xrcc6bp1 rna, Rer1 rna, Cyb5b rna, Pcnp rna, Stmn1 rna, Nup62 rna, Gna11 rna, Ncapd2 rna, Dpp7 rna, Vipas39 rna, Arfgap1 rna, Cd72 rna, Mll2 rna, Klhdc2 rna, Mll3 rna, Rmnd1 rna, 2810008D09Rik rna, Wdr77 rna, Slc35c2 rna, Tlk2 rna, Pdcd6 rna, Irf3 rna, Rgl2 rna, Rrnad1 rna, Clk1 rna, BC005624 rna, Zcchc17 rna, Fermt3 rna, Dync1li1 rna, Ing4 rna, Ace rna, Mettl22 rna, Tef rna, Dnaja3 rna, Pafah1b3 rna, Pdcd11 rna, Atp2a1 rna, Sall1 rna, Ctsa rna, Atg4d rna, Rbm6 rna, Slc25a12 rna, Psmb7 rna, Dctn2 rna, Ino80 rna, Chtop rna, Fbxl3 rna, Bmi1 rna, Csnk1d rna, Arl1 rna, Clcn4-2 rna, Tuba3a rna, Oxct1 rna, Trim25 rna, Tbc1d23 rna, Pnp rna, Mbtd1 rna, Trim11 rna, Akt3 rna, Kif1c rna, Prpsap1 rna, Smap2 rna, Larp1 rna, Olfr456 rna, Supt4h1 rna, Spata2 rna, Uhrf1bp1l rna, Sae1 rna). rna immunoprecipitation, B cell, spleen, PMID 23553835